Isopentenyl diphosphate biosynthesis via DXP pathway in Xanthomonas campestris pv. campestris (strain 8004)

Class: Isoprenoid biosynthesis

Sub-pathway: isopentenyl diphosphate from 1-deoxy-D-xylulose 5-phosphate
Step 1 of 6: 1-deoxy-D-xylulose 5-phosphate reductoisomerase, gene dxr (XC_2871), UniProt Q4USQ4, EC 1.1.1.267
  1-deoxy-D-xylulose 5-phosphate + NADPH + H(+) => 2-C-methyl-D-erythritol 4-phosphate + NADP(+) [RHEA:13717]
  Cofactors: Mg(2+), Mn(2+)
  Function: Catalyzes the NADPH-dependent rearrangement and reduction of 1-deoxy-D-xylulose-5-phosphate (DXP) to 2-C-methyl-D-erythritol 4-phosphate (MEP).
  Evidence for the pathway: by sequence model
Step 2 of 6: 2-C-methyl-D-erythritol 4-phosphate cytidylyltransferase, gene ispD (XC_2529), UniProt Q4UTP4, EC 2.7.7.60
  2-C-methyl-D-erythritol 4-phosphate + CTP + H(+) = 4-CDP-2-C-methyl-D-erythritol + diphosphate [RHEA:13429]
  Evidence for the pathway: by sequence model
Step 3 of 6: 4-diphosphocytidyl-2-C-methyl-D-erythritol kinase, gene ispE (XC_3359), UniProt Q4URC0, EC 2.7.1.148
  4-CDP-2-C-methyl-D-erythritol + ATP = 4-CDP-2-C-methyl-D-erythritol 2-phosphate + ADP + H(+) [RHEA:18437]
  Evidence for the pathway: by sequence model
Step 4 of 6: 2-C-methyl-D-erythritol 2,4-cyclodiphosphate synthase, gene ispF (XC_2528), UniProt Q4UTP5, EC 4.6.1.12
  4-CDP-2-C-methyl-D-erythritol 2-phosphate = 2-C-methyl-D-erythritol 2,4-cyclic diphosphate + CMP [RHEA:23864]
  Cofactors: a divalent metal cation
  Evidence for the pathway: by sequence model
Step 5 of 6: 4-hydroxy-3-methylbut-2-en-1-yl diphosphate synthase (flavodoxin), gene ispG (XC_2455), UniProt Q4UTW8, EC 1.17.7.3
  (2E)-4-hydroxy-3-methylbut-2-enyl diphosphate + oxidized [flavodoxin] + H2O + 2 H(+) = 2-C-methyl-D-erythritol 2,4-cyclic diphosphate + reduced [flavodoxin] [RHEA:43604]
  Cofactors: [4Fe-4S] cluster
  Evidence for the pathway: by sequence model
Step 6 of 6: 4-hydroxy-3-methylbut-2-enyl diphosphate reductase, gene ispH (XC_3085), UniProt Q4US42, EC 1.17.7.4
  isopentenyl diphosphate + 2 oxidized [2Fe-2S]-[ferredoxin] + H2O = (2E)-4-hydroxy-3-methylbut-2-enyl diphosphate + 2 reduced [2Fe-2S]-[ferredoxin] + 2 H(+) [RHEA:24488]
  dimethylallyl diphosphate + 2 oxidized [2Fe-2S]-[ferredoxin] + H2O = (2E)-4-hydroxy-3-methylbut-2-enyl diphosphate + 2 reduced [2Fe-2S]-[ferredoxin] + 2 H(+) [RHEA:24825]
  Cofactors: [4Fe-4S] cluster
  Function: Catalyzes the conversion of 1-hydroxy-2-methyl-2-(E)-butenyl 4-diphosphate (HMBPP) into a mixture of isopentenyl diphosphate (IPP) and dimethylallyl diphosphate (DMAPP). Acts in the terminal step of the DOXP/MEP pathway for isoprenoid precursor biosynthesis.
  Evidence for the pathway: by sequence model
